Automatic matches of the figure's words to Homo sapiens gene names (unchecked): RET, BRAF, TSC2, MTOR, BAD

Caption: (A) MAPK signaling pathway. This pathway binds to growth factors and receptor tyrosine kinase RTK, thereby activating the phosphorylation cascade of RAS, BRAF, MEK, and ERK. (B) RAS activation subsequently initiates downstream signaling cascades, predominantly the Raf-MAPK and PI3K-AKT pathways
Paper: Application and recent advances in conventional biomarkers for the prognosis of papillary thyroid carcinoma. Muzi Li, et al. Front Oncol. 2025;15(NA). PMC12133868, F2
Pathway figure: MAPK signaling pathway
